L-histidine biosynthesis in Brucella melitensis biotype 2 (strain ATCC 23457)

Class: Amino-acid biosynthesis

Sub-pathway: L-histidine from 5-phospho-alpha-D-ribose 1-diphosphate
Step 1 of 9: ATP phosphoribosyltransferase, gene hisG (BMEA_B0189), UniProt C0RKC9, EC 2.4.2.17
  1-(5-phospho-beta-D-ribosyl)-ATP + diphosphate = 5-phospho-alpha-D-ribose 1-diphosphate + ATP [RHEA:18473]
  Location: Cytoplasm
  Function: Catalyzes the condensation of ATP and 5-phosphoribose 1-diphosphate to form N'-(5'-phosphoribosyl)-ATP (PR-ATP). Has a crucial role in the pathway because the rate of histidine biosynthesis seems to be controlled primarily by regulation of HisG enzymatic activity.
  Evidence for the pathway: by sequence model
Step 1 of 9: ATP phosphoribosyltransferase regulatory subunit, gene hisZ (BMEA_B0188), UniProt C0RKC8
  Location: Cytoplasm
  Function: Required for the first step of histidine biosynthesis. May allow the feedback regulation of ATP phosphoribosyltransferase activity by histidine.
  Evidence for the pathway: by sequence model
Step 2 of 9: Phosphoribosyl-ATP pyrophosphatase, gene hisE (BMEA_A2148), UniProt C0RFX4, EC 3.6.1.31
  1-(5-phospho-beta-D-ribosyl)-ATP + H2O = 1-(5-phospho-beta-D-ribosyl)-5'-AMP + diphosphate + H(+) [RHEA:22828]
  Location: Cytoplasm
  Evidence for the pathway: by sequence model
Step 3 of 9: Phosphoribosyl-AMP cyclohydrolase, gene hisI (BMEA_A1117), UniProt C0RJ48, EC 3.5.4.19
  1-(5-phospho-beta-D-ribosyl)-5'-AMP + H2O = 1-(5-phospho-beta-D-ribosyl)-5-[(5-phospho-beta-D-ribosylamino)methylideneamino]imidazole-4-carboxamide [RHEA:20049]
  Cofactors: Mg(2+), Zn(2+)
  Location: Cytoplasm
  Evidence for the pathway: by sequence model
Step 4 of 9: 1-(5-phosphoribosyl)-5-[(5-phosphoribosylamino)methylideneamino] imidazole-4-carboxamide isomerase, gene hisA (BMEA_A2146), UniProt C0RFX2, EC 5.3.1.16
  1-(5-phospho-beta-D-ribosyl)-5-[(5-phospho-beta-D-ribosylamino)methylideneamino]imidazole-4-carboxamide = 5-[(5-phospho-1-deoxy-D-ribulos-1-ylimino)methylamino]-1-(5-phospho-beta-D-ribosyl)imidazole-4-carboxamide [RHEA:15469]
  Location: Cytoplasm
  Evidence for the pathway: by sequence model
Step 5 of 9: Imidazole glycerol phosphate synthase subunit HisF, gene hisF (BMEA_A2147), UniProt C0RFX3, EC 4.3.2.10
  5-[(5-phospho-1-deoxy-D-ribulos-1-ylimino)methylamino]-1-(5-phospho-beta-D-ribosyl)imidazole-4-carboxamide + L-glutamine = D-erythro-1-(imidazol-4-yl)glycerol 3-phosphate + 5-amino-1-(5-phospho-beta-D-ribosyl)imidazole-4-carboxamide + L-glutamate + H(+) [RHEA:24793]
  Location: Cytoplasm
  Evidence for the pathway: by sequence model
Step 6 of 9: Imidazoleglycerol-phosphate dehydratase, gene hisB (BMEA_A2143), UniProt C0RFW9, EC 4.2.1.19
  D-erythro-1-(imidazol-4-yl)glycerol 3-phosphate = 3-(imidazol-4-yl)-2-oxopropyl phosphate + H2O [RHEA:11040]
  Location: Cytoplasm
  Evidence for the pathway: by sequence model
